PTPN11: pathway-derived functional interactions
Reactome functional interaction network. Organism: Homo sapiens.

PTPN11 acts on [activation, catalysis] KRAS, PAG1.
PTPN11 acts on [activation, inhibition, same reaction] CDK4.
PTPN11 acts on [activation, predicted] BCAR1, GHR.
PTPN11 acts on [activation, same complex, shared input] GH1, PDGFB, PDGFRB, PIK3CA, PIK3R1.
PTPN11 acts on [activation, shared input] MAPK1, MAPK3.
PTPN11 acts on [activation] AKT1, ARHGAP35, CCNA1, HRAS, MAP2K1, MAP2K2, NRAS, PRKCZ, RAP1A, RAP1B, SGMS1, SMPD1, UGCG.
PTPN11 acts on [catalysis, same complex, same reaction, shared input] STAT1.
PTPN11 acts on [catalysis, same complex, shared input] CSK, RPS27A, UBA52, UBB, UBC.
PTPN11 acts on [catalysis, same reaction] STAT2.
PTPN11 acts on [catalysis] HLA-DPA1, HLA-DPB1, HLA-DQA1, HLA-DQA2, HLA-DQB1, HLA-DQB2, HLA-DRB3, HLA-DRB4, HLA-DRB5, IFNGR2, PPP2CA, PPP2CB, PPP2R1A, PXN, SPRY2, TRAC, TRAV19, TRAV29DV5, TRAV8-4, TRBC1, TRBV12-3, TRBV7-9.
PTPN11 acts on and is acted on by [activation, same complex, same reaction, shared input] GAB1.
PTPN11 acts on and is acted on by [activation, same complex, shared input] EGF, EGFR.
PTPN11 acts on and is acted on by [activation] CCNE1, FCER1A, GNAI1, GNAI3, IGHE, MS4A2.
PTPN11 inhibits (-) [inhibition, same complex, shared input] CBL, CRKL, CSF2RB, IL3, IL3RA, KIT, KITLG, SHC1.
PTPN11 inhibits (-) [inhibition, same complex] STAT5A.
PTPN11 inhibits (-) [inhibition] CASP10, CD14, CD95, CFLAR, CLEC1B, FADD, FAF1, FASLG, FYB1, GP6, IKBKE, IRF3, IRF7, LY96, PDPN, SOCS1, TANK, TBK1, TICAM1, TICAM2, TLR4, TRAF3, VAV1.
PTPN11 inhibits (-) and is acted on by [activation, inhibition, same complex, shared input] FYN, IL2, IL2RB, IL2RG, IRS1, STAT3.
PTPN11 inhibits (-) and is acted on by [activation, inhibition] ERBB2, ERBB3, FOXO1, NRG1, TRAV3, TRB, ZAP70.
PTPN11 is acted on by [activation, catalysis, inhibition, same complex, shared input] GRB2, JAK2, LCK, SRC.
PTPN11 is acted on by [activation, catalysis, inhibition] CD247, CD3D, CD3E, CD3G, CD4, HLA-DRA, HLA-DRB1, IFNG, IFNGR1.
PTPN11 is acted on by [activation, inhibition] FCER1G.
PTPN11 is acted on by [activation, predicted] EPOR.
PTPN11 is acted on by [activation, same complex, shared input] CD80, CTLA4, HCK, IGF1, IGF1R, VEGFA.
PTPN11 is acted on by [activation] B2M, CDH2, CTNNA1, CTNNB1, CTNND1, FER, GNB1, GNG2, HLA-A, IL1RAP, IL1RL1, IL33, IRAK1, IRAK4, KDR, KLRC1, KLRC3, KLRC4, KLRD1, LRPPRC, MYD88, NKG2C, RHOA, TRAF6.
PTPN11 is functionally linked, without direction, to [activation, catalysis, inhibition, same complex, shared input] JAK1.
PTPN11 is functionally linked, without direction, to [activation, inhibition, same complex, shared input] IL6, IL6R, IL6ST, LYN, SOS1, SYK.
PTPN11 is functionally linked, without direction, to [activation, inhibition] LMO4.
PTPN11 is functionally linked, without direction, to [catalysis, inhibition, same complex, shared input] TYK2.
PTPN11 is functionally linked, without direction, to [catalysis, inhibition] IFNA1, IFNA10, IFNA14, IFNA16, IFNA17, IFNA2, IFNA21, IFNA4, IFNA5, IFNA6, IFNA7, IFNA8, IFNAR1, IFNAR2, IFNB1.
PTPN11 is functionally linked, without direction, to [same complex, same reaction, shared input] BDNF, FRS2, HGF, MET, NTF4, NTRK2.
PTPN11 is functionally linked, without direction, to [same complex, shared input] AFDN, ANGPT1, AREG, ARTN, BTC, BTLA, CD274, CD47, CD86, CRK, CSF1, CSF1R, CSF2, CSF2RA, CSF3, CSF3R, CSH1, CXCL12, CXCR4, DCC, ELE1-RET, EPGN, EREG, FGF1, FGF10, FGF16, FGF17, FGF18, FGF19, FGF2, FGF20, FGF22, FGF23, FGF3, FGF4, FGF5, FGF6, FGF7, FGF8, FGF9, FGFR1, FGFR2, FGFR3, FGFR4, FLT1, FLT3, FLT3LG, FRS3, GAB2, GAB3, GDNF, GFRA1, GFRA2, GFRA3, GFRA4, GH2, GRAP2, HBEGF, IL10RB, IL22, IL22RA1, IL2RA, IL34, IL5, IL5RA, INPP5D, INPPL1, INS, INSR, JAK3, KL, KLB, KLRG1, LEP, LEPR, MPIG6B, NOS3, NRTN, NTN1, PDCD1, PDCD1LG2, PDGFA, PDGFRA, PECAM1, PIK3CB, PIK3CD, PLCG2, PRKACA, PRL, PRLR, PSPN, PTK2B, RAPGEF1, RET, RUNX1, SDC2, SIRPA, TEK, TGFA, THOC5, TNFRSF14, UNC5C, YES1.
PTPN11 is functionally linked, without direction, to [same complex] PIK3R2, STAT5B.
PTPN11 is functionally linked, without direction, to [same reaction] EPO, PTPN6, RAF1.
PTPN11 is inhibited by (-) [inhibition, same reaction] SOCS3.
PTPN11 is inhibited by (-) [inhibition] PRKAR1A, PRKAR2A, PRKAR2B.